# Pde3a
Organism: Mus musculus
Protein name: cGMP-inhibited 3',5'-cyclic phosphodiesterase 3A

Ligands in cell-cell communication lists:
- Cyclic GMP: listed by MEBOCOST; metabolite enzyme